autoinducer AI-2 biosynthesis II (Vibrio)

6 reactions in ModelSEED biochemistry, ordered through shared intermediates.

1. S-Adenosyl-L-homocysteine homocysteinylribohydrolase (rxn00143): H2O + S-Adenosyl-homocysteine <=> Adenine + S-Ribosylhomocysteine. EC 3.2.2.9; dG'0 -0.1 +/- 0.7 kcal/mol (eQuilibrator)
2. S-ribosylhomocysteine lyase (rxn05958): S-Ribosylhomocysteine => Homocysteine + 4-5-dihydroxy-2-3-pentanedione. EC 4.4.1.21; dG'0 -3.5 +/- 0.7 kcal/mol (eQuilibrator)
3. RXN-10016.c (rxn20807): 4-5-dihydroxy-2-3-pentanedione => (2S,4S)-2-methyl-2,4-dihydroxydihydrofuran-3-one. dG'0 -5.1 +/- 0.4 kcal/mol (eQuilibrator)
4. RXN-10018.c (rxn20809): (2S,4S)-2-methyl-2,3,3,4-tetrahydroxytetrahydrofuran => H2O + (2S,4S)-2-methyl-2,4-dihydroxydihydrofuran-3-one
5. RXN-10019.c (rxn20810): (2S,4S)-2-methyl-2,3,3,4-tetrahydroxytetrahydrofuran + tetrahydroxoborate => 2 H2O + AI-2
6. RXN-7605.c (rxn24326): S-Adenosyl-L-methionine + Demethylated-methyl-acceptors <=> S-Adenosyl-homocysteine + Methylated-methyl-acceptors. EC 2.1.1.-

Classes: Autoinducer Biosynthesis; Secondary Metabolite Biosynthesis